Reaction: D-glucose (MNXM1364061) = Glycogen (MNXM738131) + H2O (WATER)
Not balanced or not checked.
Compounds:
- D-glucose (MNXM1364061; chebi:4167), C6H12O6, charge 0, SMILES OC[C@H]1OC(O)[C@H](O)[C@@H](O)[C@@H]1O
- Glycogen (MNXM738131; keggC:C00182), C24H42O21, charge 0, SMILES OC[C@H]1O[C@H](OC[C@H]2O[C@H](O[C@H]3[C@H](O)[C@@H](O)[C@@H](O)O[C@@H]3CO)[C@H](O)[C@@H](O)[C@@H]2O[C@H]2O[C@H](CO)[C@@H](O)[C@H](O)[C@H]2O)[C@H](O)[C@@H](O)[C@@H]1O
- H2O (WATER; mnx:WATER), H2O, charge 0, SMILES [H]O[H]

The same reaction in each source database:
- ModelSEED: H2O + Glycogen = D-Glucose

Names: glucan 1,4-alpha-glucosidase, vacuole; GLCGSDv; glucan 1,4-alpha-glucosidase

Source identifiers: ModelSEED rxn13297
MetaNetX MNXR145024
